Regulated operon: ylxM-ffh
Species: Bacillus subtilis 168
Database: DBTBS 4.1

Genes
Genes Synonyms Direction Genome position Function COG ID
ylxM
+ 1671828..1672160 COG2739S
ffh
+ 1672174..1673514 COG0541U

Operon evidence: 5' primer extension of the downstream ffh gene
Reference: Honda K, et al. (1993)

Promoters

Binding factor Regulation Location Absolute position Binding seq.(cis-element) Experimental evidence
SigA Promoter -45:+17 1671746..1671807 GATAAAAACTTGACAGTGTCATTAAAACCGTGTAAACTAAGTTATCGTAAAGGGATTTGACT Honda K, et al. (1993): PE

Terminator

No Data
